Relations of Homo sapiens LTBR in Comparative Toxicogenomics Database, through Pathway Commons
Pathway Commons computed the links between genes from records about chemicals. Many just mean that two genes share a chemical or a treatment in the cited papers.

LTBR has its expression controlled by XPA [PMID 18585952].
LTBR is affected by 17beta-estradiol [PMID 19426747]; CGP 52608 [PMID 28238834]; Copper [PMID 30911355]; N-ethylmaleimide [PMID 37193757]; Resveratrol [PMID 23452621]; Rosiglitazone [PMID 17639046]; Selenium [PMID 19244175]; all-trans-retinoic acid [PMID 20349282]; arsenite(3-) [PMID 18585952]; benzo[a]pyrene [PMID 27901495]; bisphenol A [PMID 25181051, 29275510, 30903817, 31601247, 32156529, 34585602]; butan-1-ol [PMID 29432896]; butanal [PMID 26079696]; chelator [PMID 30911355]; chloropicrin [PMID 26352163]; cisplatin [PMID 27392435]; curcumin [PMID 23452621]; cyclosporin A [PMID 25562108]; dioxygen [PMID 23452621]; etoposide [PMID 19426747]; fulvestrant [PMID 31601247]; genistein [PMID 23452621]; ibuprofen [PMID 17070997]; methotrexate [PMID 21678067]; methylmercury chloride [PMID 31878059, 37193757].
LTBR is affected by o-anisidine [PMID 28089782]; paraquat [PMID 18836921]; pentachlorophenol [PMID 18486366]; pyrethrins [PMID 35321623]; selenomethionine [PMID 17222674]; sodium dichromate [PMID 17685462]; trichostatin A [PMID 28542535]; vorinostat [PMID 27188386]; zoledronic acid [PMID 19036117, 20349282].
LTBR is in a complex with OSM; RORA.